Protein: Stx7 (syntaxin 7)
Species: Mus musculus
Database: PhosphoSitePlus regulatory sites
Protein type: Membrane protein, integral; Vesicle
UniProt: O70439

Modified sites with a known effect (3):
- S125 phosphorylation: FVARVRAsSRVSGGF | function: molecular association, regulation | protein binding: STX8 (induced); VTI1B (induced); VAMP8 (induced) | PMID 18710945
- S126 phosphorylation: VARVRASsRVSGGFP | function: molecular association, regulation | protein binding: STX8 (induced); VTI1B (induced); VAMP8 (induced) | PMID 18710945
- S129 phosphorylation: VRASSRVsGGFPEDS | function: molecular association, regulation | protein binding: STX8 (induced); VTI1B (induced); VAMP8 (induced) | PMID 18710945
